RHOC GTPase cycle

Organism: Homo sapiens
Source: Reactome R-HSA-9013106

This pathway catalogues RHOC guanine nucleotide exchange factors (GEFs), GTPase activator proteins (GAPs), GDP dissociation inhibitors (GDIs) and RHOC effectors. RHOC belongs to the RHOA subfamily of RHO GTPases and shares 85% sequence identity with RHOA and RHOB (Wheeler and Ridley 2004). Like RHOA and RHOB, RHOC regulates the cytoskeleton and is involved in cell adhesion and migration (Guan et al. 2018). RHOC contributes to invasiveness and metastatic potential of cancer cells (Bravo-Cordero et al. 2014; Guan et al. 2018; Thomas et al. 2019).
PMID: 15501444, 28664531, 24642482, 31340863

Part of: RHO GTPase cycle

Steps in order:

Step 1. RHOC GEFs activate RHOC
Reaction: GTP [cytosol] + RHOC:GDP [plasma membrane] -> RHOC:GTP [plasma membrane] + GDP [cytosol]
Catalyst: RHOC GEFs [cytosol], guanyl-nucleotide exchange factor activity
The following guanine nucleotide exchange factors (GEFs) were shown to bind RHOC and catalyze GDP to GTP exchange on RHOC, resulting in formation of the active RHOC:GTP complex:
AKAP13 (Zheng et al. 1995)
ARHGEF1 (Jaiswal et al. 2011; Jaiswal et al. 2013)
ARHGEF5 (Wang et al. 2009)
ARHGEF10 (Mohl et al. 2006)
ARHGEF10L (Winkler et al. 2005)
ARHGEF11 (Jaiswal et al. 2011; Jaiswal et al. 2013)
ARHGEF12 (Jaiswal et al. 2011; Jaiswal et al. 2013)
ARHGEF17 (Mitin et al. 2012)
ARHGEF25 (Sloan et al. 2012)
ARHGEF28 (Jaiswal et al. 2011; Jaiswal et al. 2013)
ARHGEF40 (Curtis et al. 2004)
MCF2 (Sloan et al. 2012; Jaiswal et al. 2013)
MCF2L (Sloan et al. 2012; Jaiswal et al. 2013)
PREX1 (Jaiswal et al. 2013)
VAV2 (Sloan et al. 2012; Jaiswal et al. 2013)
The following GEFs do not act on RHOC:
ARHGEF3 (Arthur et al. 2002; Sloan et al. 2012)
ARHGEF4 (Jaiswal et al. 2013)
ARHGEF9 (Jaiswal et al. 2013)
DNMBP (Jaiswal et al. 2013)
ITSN1 (Jaiswal et al. 2013)
TIAM1 (Jaiswal et al. 2013)
Where:
  RHOC:GDP = complex of GDP, RhoC
  RHOC:GTP = complex of GTP, RhoC
  RHOC GEFs = any of AKAP13, ARHGEF1, ARHGEF5, ARHGEF10, ARHGEF10L, ARHGEF11, ARHGEF12, ARHGEF17, ARHGEF25, ARHGEF28, ARHGEF40, MCF2, MCF2L, PREX1, VAV2
PMID: 7721814, 22911862, 23255595, 15107133, 16896804, 21454492, 22673745, 16112081, 12221096, 19713215
Followed by: step 2, step 6, step 4, step 5

Step 2. RHOC translocates to the endoplasmic reticulum membrane
Reaction: RHOC:GTP [plasma membrane] -> RHOC:GTP [endoplasmic reticulum membrane]
RHOC can localize to endoplasmic reticulum membrane compartment (Cussac et al. 1996).
PMID: 8807639
Followed by: step 3

Step 3. RHOC activates endoplasmic reticulum effectors
Reaction: RHOC:GTP + RHOC endoplasmic reticulum effectors -> RHOC:GTP:RHOC endoplasmic reticulum effectors
Takes place in: endoplasmic reticulum membrane
Based on the high throughput screen conducted by Bagci et al. 2020, constitutively active RHOC binds to the following candidate effectors, known to reside at the endoplasmic reticulum membrane:
LBR (Bagci et al. 2020)
LMAN1 (Bagci et al. 2020)
MACO1 (Bagci et al. 2020)
PGRMC2 (Bagci et al. 2020)
STX5 (Bagci et al. 2020)
VAPB (Bagci et al. 2020)
Where:
  RHOC endoplasmic reticulum effectors = any of LBR, LMAN1, MACO1, STX5, VAPB
  RHOC:GTP:RHOC endoplasmic reticulum effectors = complex of RHOC:GTP, RHOC endoplasmic reticulum effectors
PMID: 31871319

Step 4. RHOC GAPs stimulate RHOC GTPase activity
Reaction: RHOC:GTP [plasma membrane] + H2O [cytosol] -> Pi [cytosol] + RHOC:GDP [plasma membrane]
Catalyst: RHOC GAPs [cytosol], GTPase activator activity
The following GTPase activating proteins (GAPs) were shown to bind RHOC and stimulate its GTPase activity, resulting in GTP to GDP hydrolysis and conversion of the active RHOC:GTP complex into the inactive RHOC:GDP complex, or they were shown to bind to the constitutively active RHOC mutant in the high throughput screen conducted by Bagci et al. 2020, without testing for activation of RHOC GTPase activity (as indicated):
ARHGAP1 (Amin et al. 2016; supported by Bagci et al. 2020)
ARHGAP5 (Kusama et al. 2006; supported by Bagci et al. 2020)
ARHGAP18 (Chang et al. 2014)
ARHGAP26 (Amin et al. 2016)
DLC1 (Healy et al. 2008; Amin et al. 2016)
MYO9B (Graf et al. 2000; supported by Bagci et al. 2020)
RACGAP1 (Amin et al. 2016; supported by Bagci et al. 2020)
STARD13 (Amin et al. 2016)
The following GAPs were shown to bind RHOC and stimulate its GTPase activity in some but not all studies, or only their binding to the constitutively active RHOC mutant was shown without testing for activation of RHOC GTPase activity, and they are annotated as candidate RHOC GAPs:
ABR (Amin et al. 2016: RHOC directed GAP activity; Bagci et al. 2020: no binding to active RHOC)
ARHGAP21 (Lazarini et al. 2013: RHOC directed GAP activity; Bagci et al. 2020: no binding to active RHOC)
ARHGAP32 (Bagci et al. 2020: binding to active RHOC)
ARHGAP35 (Amin et al. 2016: RHOC directed GAP activity; Bagci et al. 2020: no binding to active RHOC)
ARHGAP39 (Bagci et al. 2020: binding to active RHOC)
BCR (Bagci et al. 2020: binding to active RHOC)
DEPDC1B (Bagci et al. 2020: binding to active RHOC)
OPHN1 (Amin et al. 2016: RHOC directed GAP activity; Bagci et al. 2020: no binding to active RHOC)
PIK3R1 (Bagci et al. 2020: binding to active RHOC)
The following GAPs do not act on RHOC or do not bind to the constitutively active RHOC mutant:
ARAP2 (Yoon et al. 2006; Bagci et al. 2020: no binding to active RHOC)
ARAP3 (Bagci et al. 2020: no binding to active RHOC)
ARHGAP12 (Bagci et al. 2020: no binding to active RHOC)
ARHGAP17 (Amin et al. 2016; Bagci et al. 2020: no binding to active RHOC)
ARHGAP29 (Bagci et al. 2020: no binding to active RHOC)
ARHGAP31 (Bagci et al. 2020: no binding to active RHOC)
ARHGAP42 (Bagci et al. 2020: no binding to active RHOC)
MYO9A (Bagci et al. 2020: no binding to active RHOC)
OCRL (Erdmann et al. 2006;Lichter Konecki et al. 2006; Bagci et al. 2020: no binding to active RHOC)
PIK3R2 (Bagci et al. 2020: no binding to active RHOC)
SRGAP2 (Bagci et al. 2020: no binding to active RHOC)
STARD8 (Amin et al. 2016)
SYDE1 (Bagci et al. 2020: no binding to active RHOC)
Where:
  RHOC GAPs = any of ARHGAP1, ARHGAP5, ARHGAP18, ARHGAP26, DLC1, MYO9B, RACGAP1, STARD13, ABR, ARHGAP21, ARHGAP32, ARHGAP35, ARHGAP39, Bcr, Depdc1B, OPHN1, PIK3R1
PMID: 7721814, 16896804, 21454492, 16776779, 22673745, 17765681, 19713215, 23200924, 31871319, 22911862, 23255595, 15107133, 25425145, 16777452, 16112081, 17932950, 17077126, 27481945, 11207612

Step 5. GDIs block activation of RHOC
Reaction: ARHGDIA [cytosol] + RHOC:GDP [plasma membrane] -> RHOC:GDP:ARHGDIA [cytosol]
ARHGDIA is a GDP dissociation inhibitor (GDI) that binds to RHOC and inhibits it (Boulter et al. 2010; Giang Ho et al. 2011). ARHGDIG does not act on RHOC (Zalcman et al. 1996).
Where:
  RHOC:GDP:ARHGDIA = complex of ARHGDIA, RHOC:GDP
PMID: 20400958, 8939998, 21757538

Step 6. RHOC binds effectors at the plasma membrane
Reaction: RHOC:GTP [plasma membrane] + RHOC effectors [cytosol] -> RHOC:GTP:RHOC effectors [plasma membrane]
In its GTP bound active form, plasma membrane associated RHOC binds to the following cytosolic and plasma membrane effectors:
CIT (Madaule et al. 1995; Bagci et al. 2020) and its neuron specific isoform CIT 3 (Di Cunto et al. 1998)
DAAM1 (Higashi et al. 2008)
DIAPH1 (Higashi et al. 2008)
FMNL2 (Kitzing et al. 2010, Moriya et al. 2012)
IQGAP1 (Casteel et al. 2012)
PKN1 (Hutchinson et al. 2013)
PKN2 (Hutchinson et al. 2013, Bagci et al. 2020)
PKN3 (Hutchinson et al. 2013)
ROCK1 (Leung et al. 1996, Bagci et al. 2020)
ROCK2 (Leung et al. 1996, Bagci et al. 2020)
RTKN (Reid et al. 1996)
Opposing findings have been reported on the following putative RHOC effectors, or they were identified only in the high throughput study by Bagci et al. 2020, where they were shown to bind to the active mutant of RHOC; they are therefore annotated as candidate RHOC effectors:
ABCD3 (Bagci et al. 2020)
ACBD5 (Bagci et al. 2020)
ANLN (Bagci et al. 2020)
ARHGAP1 (Bagci et al. 2020)
BCR (Bagci et al. 2020)
C1QBP (Bagci et al. 2020)
CAV1 (Bagci et al. 2020)
CAVIN1 (Bagci et al. 2020)
CCDC187 (Bagci et al. 2020)
DEPDC1B (Bagci et al. 2020)
DIAPH3 (Bagci et al. 2020)
ERBIN (Bagci et al. 2020)
FLOT1 (Bagci et al. 2020)
FLOT2 (Bagci et al. 2020)
FMNL3 (Vega et al. 2011: binds to activated RHOC; Bagci et al. 2020: does not bind to active RHOC)
IQGAP3 (Bagci et al. 2020)
JUP (Bagci et al. 2020)
MCAM (Bagci et al. 2020)
MYO9B (Bagci et al. 2020)
RHOA (Bagci et al. 2020)
SLK (Bagci et al. 2020)
STBD1 (Bagci et al. 2020)
STK10 (Bagci et al. 2020)
STOM (Bagci et al. 2020)
TJP2 (Bagci et al. 2020)
TFRC (Bagci et al. 2020)
TMPO (Bagci et al. 2020)
VAMP3 (Bagci et al. 2020)
VANGL1 (Bagci et al. 2020)
Active RHOC does not bind to
AAAS (Bagci et al. 2020)
ACTC1 (Bagci et al. 2020)
ATP6AP1 (Bagci et al. 2020)
BCAP31 (Bagci et al. 2020)
CCDC115 (Bagci et al. 2020)
DDRGK1 (Bagci et al. 2020)
EMC3 (Bagci et al. 2020)
FAF2 (Bagci et al. 2020)
HMOX2 (Bagci et al. 2020)
KIAA0355 (Bagci et al. 2020)
PCDH7 (Bagci et al. 2020)
SCFD1 (Bagci et al. 2020)
SNAP23 (Bagci et al. 2020)
SOWAHC (Bagci et al. 2020)
TEX2 (Bagci et al. 2020)
TMEM87A (Bagci et al. 2020)
FMNL3 (Bagci et al. 2020)
YKT6 (Bagci et al. 2020)
Where:
  RHOC effectors = any of CIT, CIT-3, Daam1, DIAPH1 dimer, FMNL2, 2xIQGAP1, PKN1, PKN2, PKN3, Rock1, ROCK2, RTKN, ABCD3, ACBD5, ANLN, ARHGAP1, Bcr, C1QBP, CAV1, CAVIN1, CCDC187, Depdc1B, DIAPH3 dimer, ERBIN, FMNL3, FLOT1, FLOT2, 2xIQGAP3, JUP, MCAM, MYO9B, RhoA, SLK, STK10, STOM, TFRC(1-760), TJP2, TMPO, VAMP3, VANGL1
  DIAPH1 dimer = complex of 2 DIAPH1
  2xIQGAP1 = complex of 2 IQGAP1
  DIAPH3 dimer = complex of 2 DIAPH3
  2xIQGAP3 = complex of 2 IQGAP3
  RHOC:GTP:RHOC effectors = complex of RHOC:GTP, RHOC effectors
PMID: 8543060, 22790947, 31871319, 22992742, 9792683, 24128008, 21576392, 20101212, 8662891, 8816443, 18218625

Genes (74): ABCD3, ABR, ACBD5, AKAP13, ANLN, ARHGAP1, ARHGAP18, ARHGAP21, ARHGAP26, ARHGAP32, ARHGAP35, ARHGAP39, ARHGAP5, ARHGDIA, ARHGEF1, ARHGEF10, ARHGEF10L, ARHGEF11, ARHGEF12, ARHGEF17, ARHGEF25, ARHGEF28, ARHGEF40, ARHGEF5, BCR, C1QBP, CAV1, CAVIN1, CCDC187, CIT, DAAM1, DEPDC1B, DIAPH1, DIAPH3, DLC1, ERBIN, FLOT1, FLOT2, FMNL2, FMNL3, IQGAP1, IQGAP3, JUP, LBR, LMAN1, MACO1, MCAM, MCF2, MCF2L, MYO9B, OPHN1, PIK3R1, PKN1, PKN2, PKN3, PREX1, RACGAP1, RHOA, RHOC, ROCK1, ROCK2, RTKN, SLK, STARD13, STK10, STOM, STX5, TFRC, TJP2, TMPO, VAMP3, VANGL1, VAPB, VAV2